Text mining of the figure suggests these Homo sapiens genes: TNF, STAT1, STAT3, MT-CO2

Caption: Potential mechanism of inositol on blocking the key biologic events in inflammatory process in inflammatory bowel disease (IBD), including IBD-caused free radicals, myo-inositol (1,4,5)-trisphosphate (IP3)-mediated AKT (protein kinase B) signaling, phospholipase A2/inositol-arachidonic acid metabolic pathway, and active eicosanoids, and blocking these key biologic events is crucial in inhibiting DNA damage/genetic instability, cell proliferation, and angiogenesis, and IBD-induced carcinogenesis.
Paper: Overview of Inositol and Inositol Phosphates on Chemoprevention of Colitis-Induced Carcinogenesis. Samuel E. Weinberg, et al. Molecules. 2021 Jan;26(1):31. PMC7796135, Figure 1
Pathway figure: Inositol and Inositol Phosphates on Chemoprevention of Colitis-Induced Carcinogenesis
